Participants:
- octanal: CHEBI:17935; formula C8H16O, charge 0; SMILES CCCCCCCC=O
- H2O [water]: CHEBI:15377; formula H2O, charge 0; SMILES O
- 2 x Fe(III)-[cytochrome c]: GENERIC:14399; reactive part Fe(3+) (CHEBI:29034)
- octanoate: CHEBI:25646; formula C8H15O2, charge -1; SMILES CCCCCCCC(=O)[O-]
- 2 x Fe(II)-[cytochrome c]: GENERIC:10350; reactive part Fe(2+) (CHEBI:29033)
- 3 x H(+) [hydron]: CHEBI:15378; formula H, charge 1; SMILES [H+]
Reaction SMILES (left to right): [H]C(=O)CCCCCCC.[Fe+3].[Fe+3].[H]O[H]>>CCCCCCCC(=O)[O-].[Fe+2].[Fe+2].[H+].[H+].[H+]
Status: approved, chemically balanced.

Enzymes curated in Swiss-Prot (2 proteins, 1 organisms):
- Pseudomonas putida (strain ATCC 47054 / DSM 6125 / CFBP 8728 / NCIMB 11950 / KT2440): pedH, Quinoprotein alcohol dehydrogenase PedH (Q88JH0; physiological direction left-to-right; curator inference; PMID:28655819); pedE, Quinoprotein alcohol dehydrogenase PedE (Q88JH5; physiological direction left-to-right; curator inference; PMID:28655819)

Literature: PMID:28655819

These participants make up RHEA:79355: octanal + 2 Fe(III)-[cytochrome c] + H2O = octanoate + 2 Fe(II)-[cytochrome c] + 3 H(+)
Specific form of: an aldehyde + 2 Fe(III)-[cytochrome c] + H2O = a carboxylate + 2 Fe(II)-[cytochrome c] + 3 H(+) (RHEA:79339)
